GRK2 interactome involved in the modulation of cell cycle progression
The complex G protein-coupled receptor kinase 2 (GRK2) interactome unveils new physiopathological targets. Petronila Penela, et al. Br J Pharmacol. 2010 Jun;160(4):821-832. PMC2935989, F3

GRK2 interactome involved in the modulation of cell cycle progression. GRK2 is linked to diverse regulatory networks acting at specific stages of the cell cycle. In response to both extrinsic and intrinsic cues, GRK2 protein plays a critical role in driving cell progression through G1/S and G2/M transitions in a kinase-dependent and independent manner. GRK2 is part of an intrinsic pathway that ensures timely progression of cell cycle at G2/M by means of its functional interaction with CDK2/cyclinA and Pin1 (). Such pathway is disrupted upon DNA damage, when GRK2 appears to turn into a pro-arresting factor that promotes increased cell survival and to dampen p53-dependent responses by mechanisms that remain to be established (dotted lines/question mark). On the other hand, GRK2 contributes to the Hedgehog/Smoothened-triggered control of cell proliferation by promoting Smo activity and relieving the Patched-dependent inhibition of cyclin B (). CDK, cyclin-dependent kinase; GRK, G protein-coupled receptor kinase.

Candidate Homo sapiens genes, from OCR of the figure and alias matching: CDK2, SMO, GRK2, PIN1, CDK1, FOXM1
